Organism: Parabacteroides distasonis (strain ATCC 8503 / DSM 20701 / CIP 104284 / JCM 5825 / NCTC 11152)

Sub-pathway: protein N(6)-(lipoyl)lysine from octanoyl-[acyl-carrier-protein]
Step 1 of 2: Octanoyltransferase, gene lipB (BDI_0529), UniProt A6L9E1, EC 2.3.1.181
  octanoyl-[ACP] + L-lysyl-[protein] = N(6)-octanoyl-L-lysyl-[protein] + holo-[ACP] + H(+) [RHEA:17665]
  Location: Cytoplasm
  Function: Catalyzes the transfer of endogenously produced octanoic acid from octanoyl-acyl-carrier-protein onto the lipoyl domains of lipoate-dependent enzymes. Lipoyl-ACP can also act as a substrate although octanoyl-ACP is likely to be the physiological substrate.
  Evidence for the pathway: by sequence model
Step 2 of 2: Lipoyl synthase, gene lipA (BDI_2192), UniProt A6LE09, EC 2.8.1.8
  [[Fe-S] cluster scaffold protein carrying a second [4Fe-4S](2+) cluster] + N(6)-octanoyl-L-lysyl-[protein] + 2 oxidized [2Fe-2S]-[ferredoxin] + 2 S-adenosyl-L-methionine + 4 H(+) = [[Fe-S] cluster scaffold protein] + N(6)-[(R)-dihydrolipoyl]-L-lysyl-[protein] + 4 Fe(3+) + 2 hydrogen sulfide + 2 5'-deoxyadenosine + 2 L-methionine + 2 reduced [2Fe-2S]-[ferredoxin] [RHEA:16585]
  Cofactors: [4Fe-4S] cluster
  Location: Cytoplasm
  Function: Catalyzes the radical-mediated insertion of two sulfur atoms into the C-6 and C-8 positions of the octanoyl moiety bound to the lipoyl domains of lipoate-dependent enzymes, thereby converting the octanoylated domains into lipoylated derivatives.
  Evidence for the pathway: by sequence model

Pathway: protein lipoylation via endogenous pathway (protein modification) in Parabacteroides distasonis (strain ATCC 8503 / DSM 20701 / CIP 104284 / JCM 5825 / NCTC 11152).
